# hsa-miR-566

Organism: Homo sapiens
Source: DIANA-TarBase

Experimentally supported targets (17):
- LIF (LIF interleukin 6 family cytokine)
- MBD1 (methyl-CpG binding domain protein 1)
- PCBP1 (poly(rC) binding protein 1)
- PRRC2A (proline rich coiled-coil 2A)
- RAB34 (RAB34, member RAS oncogene family)
- RBM15B (RNA binding motif protein 15B)
- RP11-20I23.1
- RTN4 (reticulon 4)
- SERPINH1 (serpin family H member 1)
- SHISA3 (shisa family member 3)
- SNAI2 (snail family transcriptional repressor 2)
- SSH1 (slingshot protein phosphatase 1)
- TAPBP (TAP binding protein)
- VCL (vinculin)
- YPEL5 (yippee like 5)
- YWHAB (tyrosine 3-monooxygenase/tryptophan 5-monooxygenase activation protein beta)
- ZBTB12 (zinc finger and BTB domain containing 12)
